Methamphetamine
organism not stated, Comparative Toxicogenomics Database, MeSH D008694

Methamphetamine results in decreased activity of protein:
- SLC6A4, TH (PMID 20722968)

Methamphetamine results in increased activity of protein:
- CASP3 (PMID 12050851)

Methamphetamine affects the localization of protein:
- NFE2L2 (PMID 23933405)

Interactions in context:
- [8-(3-chlorostyryl)caffeine binds to and results in decreased activity of ADORA2A protein] inhibits the reaction [Plant Preparations results in decreased susceptibility to Methamphetamine] (PMID 15187444)
- [BRCA1 protein affects the expression of ERCC6 mRNA] which affects the susceptibility to Methamphetamine (PMID 26629949)
- [BRCA1 protein affects the expression of OGG1 mRNA] which affects the susceptibility to Methamphetamine (PMID 26629949)
- CCK protein alternative form results in decreased susceptibility to Methamphetamine (PMID 3735805, 6281507)
- CCK protein alternative form results in increased susceptibility to Methamphetamine (PMID 6281507)
- CYP2D6 protein results in increased degradation of Methamphetamine (PMID 15289744)
- LEP protein results in decreased susceptibility to Methamphetamine (PMID 20486923)
- NPY1R protein affects the reaction [NPY protein results in decreased susceptibility to Methamphetamine] (PMID 15930374)
- NPY2R protein affects the reaction [NPY protein results in decreased susceptibility to Methamphetamine] (PMID 15930374)
- NPY protein results in decreased susceptibility to Methamphetamine (PMID 15930374)
- [atosiban results in decreased activity of OXTR protein] inhibits the reaction [OXT protein results in decreased susceptibility to Methamphetamine] (PMID 18092152)
- OXT protein results in decreased susceptibility to Methamphetamine (PMID 18092152)

Effects on cell and tissue processes:
- Methamphetamine affects excitatory chemical synaptic transmission, in Cerebral Cortex, Neurons, Cells, Cultured (PMID 36738894)
- Methamphetamine results in increased positive regulation of cell death, in Neuroglia (PMID 32956829)
- NPY protein inhibits the reaction [Methamphetamine results in increased positive regulation of cell death], in Neuroglia (PMID 32956829)
- Methamphetamine results in increased positive regulation of neuron apoptotic process, in Neurons (PMID 26283214)
- CCK protein modified form inhibits the reaction [Methamphetamine results in increased positive regulation of neuron death], in Substantia Nigra, Dopaminergic Neurons (PMID 27565679)
- CCK protein modified form inhibits the reaction [Methamphetamine results in increased positive regulation of neuron death], in Corpus Striatum, Dopaminergic Neurons (PMID 27565679)
- Methamphetamine results in increased positive regulation of neuron death, in Substantia Nigra, Dopaminergic Neurons (PMID 27565679)
- Methamphetamine results in increased positive regulation of neuron death, in Corpus Striatum, Dopaminergic Neurons (PMID 27565679)
- Methamphetamine results in increased positive regulation of neuron death, in Neurons (PMID 32956829)
- NPY protein inhibits the reaction [Methamphetamine results in increased positive regulation of neuron death], in Neurons (PMID 32956829)
